Pathway: CDP-diacylglycerol biosynthesis
Organism: Shewanella pealeana (strain ATCC 700345 / ANG-SQ1)

Class: Phospholipid metabolism

Sub-pathway: CDP-diacylglycerol from sn-glycerol 3-phosphate
Step 1 of 3: Glycerol-3-phosphate acyltransferase, gene plsB (Spea_3996), UniProt A8H9R9, EC 2.3.1.15
  sn-glycerol 3-phosphate + an acyl-CoA = a 1-acyl-sn-glycero-3-phosphate + CoA [RHEA:15325]
  Location: Cell inner membrane; Peripheral membrane protein; Cytoplasmic side
  Evidence for the pathway: by sequence model
